EC 2.5.1.50: zeatin 9-aminocarboxyethyltransferase (BRENDA)
Reaction: O-acetyl-L-serine + zeatin = lupinate + acetate
Class: Transferases > Transferring alkyl or aryl groups, other than methyl groups > Transferring alkyl or aryl groups, other than methyl groups (only sub-subclass identified to date)
Synonyms: 4.2.99.13, beta-(9-cytokinin)-alanine synthase, beta-(9-cytokinin)alanine synthase, lupinic acid synthase, lupinic acid synthetase, O-acetyl-L-serine acetate-lyase (adding N6-substituted adenine), synthetase, lupinate
KEGG pathways: Biosynthesis of secondary metabolites; Zeatin biosynthesis
MetaCyc pathways: lupinate biosynthesis

Parker, C.W.; Entsch, B.; Letham, D.S. Inhibitors of two enzymes which metabolize cytokinins (1986), Phytochemistry, 25, 303-310.
Organisms: Lupinus luteus
Substrates and products: O-acetyl-L-serine + zeatin -> lupinate + acetate
Inhibitors (-): 2,4-dichlorophenoxy acetic acid; 2,6-dichlorophenoxy acetic acid; 2-(indol-3-yl)propionic acid; 3-(indol-3-yl)propionic acid; 4,7-dichloroindol-3-yl-acetic acid; 4-chloroindol-3-yl acetic acid; 5,7-dichloroindol-3-yl-acetic acid; indol-3-yl acetic acid; indole-2-carboxylic acid; indole-3-carboxylic acid; N-(3-Chlorophenyl)-N'-phenylurea; N-(3-nitrophenyl)-N'-phenylurea; N-benzyl-N'-(3,4-dichlorophenyl)urea; N-benzyl-N'-(3-chlorophenyl)urea; N-benzyl-N'-phenylurea; phenylacetic acid
Ki: 0.0004 mM for 5,7-dichloroindol-3-yl-acetic acid; 0.002 mM for 2,4-dichlorophenoxy acetic acid; 0.002 mM for 4,7-dichloroindol-3-yl-acetic acid; 0.002 mM for 4-chloroindol-3-yl acetic acid; 0.023 mM for N-benzyl-N'-(3,4-dichlorophenyl)urea; 0.026 mM for N-benzyl-N'-phenylurea; 0.034 mM for 2,6-dichlorophenoxy acetic acid; 0.051 mM for N-benzyl-N'-(3-chlorophenyl)urea; 0.065 mM for phenylacetic acid; 0.07 mM for indol-3-yl acetic acid; 0.091 mM for N-(3-nitrophenyl)-N'-phenylurea; 0.14 mM for indole-2-carboxylic acid; 0.22 mM for N-(3-Chlorophenyl)-N'-phenylurea; 1.1 mM for indole-3-carboxylic acid; 2.8 mM for 3-(indol-3-yl)propionic acid; 7.2 mM for 2-(indol-3-yl)propionic acid
Source tissue: seed

Entsch, B.; Parker, C.W.; Letham, D.S. An enzyme from lupin seeds forming alanine derivatives of cytokinins (1983), Phytochemistry, 22, 375-381.
Organisms: Lupinus luteus
Reaction and mechanism: O-acetyl-L-serine + zeatin = lupinate + acetate (ping pong bi bi mechanism)
Substrates and products: O-acetyl-L-serine + 6-(2-hydroxyethylamino)purine -> 2-amino-3-(6-(2-hydroxyethyl)aminopurin-9yl)-propanoate + acetate (20% of the activity with zeatin); O-acetyl-L-serine + 6-(3,4-dimethoxybenzylamino)purine -> 2-amino-3-(6-(3,4-dimethoxybenzylamino)purin-9yl)-propanoate + acetate (7.5% of the activity with zeatin); O-acetyl-L-serine + 6-(6-hydroxyhexylamino)purine -> 2-amino-3-(6-aminohexylpurin-9yl)-propanoate + acetate (64% of the activity with zeatin); O-acetyl-L-serine + 6-(DELTA2-isopentenyl)aminopurine -> 2-amino-3-(6-(DELTA2-isopentenyl)aminopurin-9yl)-propanoate + acetate (290% of the activity with zeatin); O-acetyl-L-serine + 6-benzylaminopurine -> 2-amino-3-(6-benzylaminopurin-9yl)-propanoate + acetate (as active as zeatin); O-acetyl-L-serine + 6-furfurylaminopurine -> 2-amino-3-(6-furfurylaminopurin-9yl)-propanoate + acetate (138% of the activity with zeatin); O-acetyl-L-serine + 6-isopentylaminopurine -> 2-amino-3-(6-isopentylaminopurin-9yl)-propanoate + acetate (99% of the activity with zeatin); O-acetyl-L-serine + 6-methylaminopurine -> 2-amino-3-(6-methylaminopurin-9-yl)propanoate + acetate (25.0% of the activity with zeatin); O-acetyl-L-serine + 6-propylaminopurine -> 2-amino-3-(6-propylaminopurin-9yl)-propanoate + acetate (57% of the activity with zeatin); O-acetyl-L-serine + adenine -> 2-amino-3-(6-aminopurin-9-yl)-propanoate + acetate (7.5% of the activity with zeatin); O-acetyl-L-serine + cis-zeatin -> lupinate + acetate (91% of the activity with zeatin); O-acetyl-L-serine + dihydrozeatin -> ? (30% of the activity with zeatin); O-acetyl-L-serine + O-beta-D-glucopyranosylzeatin -> ? (34% of the activity with zeatin); O-acetyl-L-serine + zeatin -> lupinate + acetate
KM: 0.047 mM for O-acetyl-serine; 0.88 mM for zeatin; 2.5 mM for O-glycosylzeatin; 26 mM for adenine
Specific activity: 0.009 µmol/min/mg
Source tissue: seed
Molecular weight: 64500 Da (gel filtration)
pH optimum: 8
Storage: 4°C, 2-3 months, stable
Purification: partial